Organism: Aspergillus oryzae (strain ATCC 42149 / RIB 40) (Yellow koji mold)

Sub-pathway: quinolinate from L-kynurenine
Step 1 of 3: Kynurenine 3-monooxygenase, gene bna4, UniProt Q2UPP1, EC 1.14.13.9
  L-kynurenine + NADPH + O2 + H(+) = 3-hydroxy-L-kynurenine + NADP(+) + H2O [RHEA:20545]
  Cofactors: FAD
  Location: Mitochondrion outer membrane
  Function: Catalyzes the hydroxylation of L-kynurenine (L-Kyn) to form 3-hydroxy-L-kynurenine (L-3OHKyn). Required for synthesis of quinolinic acid.
  Evidence for the pathway: by sequence model
Step 2 of 3: Kynureninase 1, gene bna5-1, UniProt Q2U038, EC 3.7.1.3
  L-kynurenine + H2O = anthranilate + L-alanine + H(+) [RHEA:16813]
  3-hydroxy-L-kynurenine + H2O = 3-hydroxyanthranilate + L-alanine + H(+) [RHEA:25143]
  Cofactors: pyridoxal 5'-phosphate
  Location: Cytoplasm
  Evidence for the pathway: by sequence model
Step 2 of 3: Kynureninase 2, gene bna5-2, UniProt Q2UJE8, EC 3.7.1.3
  L-kynurenine + H2O = anthranilate + L-alanine + H(+) [RHEA:16813]
  3-hydroxy-L-kynurenine + H2O = 3-hydroxyanthranilate + L-alanine + H(+) [RHEA:25143]
  Cofactors: pyridoxal 5'-phosphate
  Location: Cytoplasm
  Evidence for the pathway: by sequence model
Step 3 of 3: 3-hydroxyanthranilate 3,4-dioxygenase 1, gene bna1-1, UniProt Q2UHT9, EC 1.13.11.6
  3-hydroxyanthranilate + O2 = (2Z,4Z)-2-amino-3-carboxymuconate 6-semialdehyde [RHEA:17953]
  Cofactors: Fe(2+)
  Location: Cytoplasm
  Evidence for the pathway: by sequence model
Step 3 of 3: 3-hydroxyanthranilate 3,4-dioxygenase 2, gene bna1-2, UniProt Q2UB88, EC 1.13.11.6
  3-hydroxyanthranilate + O2 = (2Z,4Z)-2-amino-3-carboxymuconate 6-semialdehyde [RHEA:17953]
  Cofactors: Fe(2+)
  Location: Cytoplasm
  Evidence for the pathway: by sequence model

Pathway: NAD(+) biosynthesis (cofactor biosynthesis) in Aspergillus oryzae (strain ATCC 42149 / RIB 40) (Yellow koji mold).
